Regulon: Irr regulon
Species: Rhodopseudomonas palustris CGA009
Database: RegPrecise 3
Biological process: Iron homeostasis
Effector: Heme
Regulator family: FUR
Regulator locus tag: RPA0424, RPA2339
Regulog: Irr - Rhizobiales
Regulator type: Transcription factor
Regulation mode: repressor
Size: 20 genes in 9 operons
Method: comparative genomics reconstruction; positions are relative to the first gene's start codon

Regulated operons:
- mbfA. Site: TATTTAGAAGCGTTCTAAACT at -34 (score 6.1). Genes: mbfA (RPA4303): membrane-bound ferritin.
- bfr. Site: GATCTAGAATTATTCTAATTC at -67 (score 5). Genes: bfr (RPA3600): Bacterioferritin.
- RPA4636-feoB. Site: CTGTTACAATCGTTCTAAACT at -79 (score 4.9). Genes: RPA4636: Ferrous iron transport protein A; feoB (RPA4635): Ferrous iron transport protein B.
- hmuP-hmuT-hmuU-hmuV. Site: CGTTTATAGTAATTATAAGAC at -87 (score 3.8). Genes: hmuP (RPA2121): HmuP hemin uptake protein; hmuT (RPA2120): Hemin ABC transporter, hemin-binding protein; hmuU (RPA2119): Hemin ABC transporter, permease protein; hmuV (RPA2118): Hemin ABC transporter, ATPase component.
- fbpA-fbpB. Site: cGgcTgGAATagTTCTAAtCg at -98 (score 4.2). Genes: fbpA (RPA4152): Ferric iron ABC transporter, periplasmic protein; fbpB (RPA4153): Ferric iron ABC transporter, permease protein.
- hmuR-RPA2125-RPA2126-exbB1-exbD1-tonB. Site: AAGTTATAATTGCTTTAATCA at -162 (score 3.9). Genes: hmuR (RPA2124): TonB-dependent haem/haemoglobin receptor; RPA2125: Hypothetical, distant similarity with heme-degrading oxygenase IsdG; RPA2126: Putative heme iron utilization protein; exbB1 (RPA2127): putative exbB, uptake of enterochelin; tonB-dependent uptake of B colicins; exbD1 (RPA2128): biopolymer transport protein ExbD/TolR; tonB (RPA2129): possible energy transducer TonB, C-terminal region.
- fumA. Site: CCCTTAGAGGTATACTAAATG at -82 (score 3.8). Genes: fumA (RPA3876): Fumarate hydratase class I, aerobic (EC 4.2.1.2).
- fhuA-PF03929. Site: TGATTTGAACGATTCAAAAAT at -223 (score 5.5). Genes: fhuA (RPA1876): Ferric hydroxamate outer membrane receptor FhuA; PF03929 (RPA1875): putative iron-regulated membrane protein.
- iorAB. Site: AGCTTAGACTGGTTCGAAACA at -74 (score 5.3). Genes: iorAB (RPA3195): Indolepyruvate ferredoxin oxidoreductase, alpha and beta subunits.
